Parathion
Bos taurus, Comparative Toxicogenomics Database, MeSH D010278

Parathion binds to protein:
- ALB (PMID 14700528)
